Mouse-Exoc5-epithelium
Organism: Mus musculus
Type: Gene Ontology causal activity model

Steps, upstream to downstream:
1. activity of Exoc5 (part of exocyst) [sequence orthology: GO_REF:0000008]
   is causally upstream of or within step 3 (non-motile cilium assembly) [mutant phenotype, sequence orthology: GO_REF:0000008, PMID 26040895]
   is causally upstream of or within, negative effect (-) step 2 (apoptotic process) [mutant phenotype, sequence orthology: GO_REF:0000008, PMID 26040895]
   is causally upstream of or within, positive effect (+) step 4 (establishment of planar polarity) [mutant phenotype: PMID 26040895]
2. apoptotic process
   occurs in: epithelial cell [PMID 26040895]
   part of: homeostasis of number of cells within a tissue (occurs in kidney) [PMID 26040895]
3. non-motile cilium assembly
   occurs in: epithelial cell [GO_REF:0000008]
   is causally upstream of or within, positive effect (+) step 4 (establishment of planar polarity) [author statement supported by traceable reference: PMID 26040895]
4. establishment of planar polarity
   part of: morphogenesis of a polarized epithelium (occurs in kidney) [PMID 26040895]

Gene products: Exoc5